Organism: Pseudomonas aeruginosa PAO1
Location: Cytoplasm
General function: Involved in asparaginase activity
Specific function: L-asparagine + H(2)O = L-aspartate + NH(3)

Reactions:
L-Asparagine + Water => L-Aspartic acid + Ammonium

Metabolites:
Ammonia; Ammonium; Hydrogen ion; L-Asparagine; L-Aspartic acid; Water

Gene Ontology:
Function: asparaginase activity; catalytic activity; hydrolase activity; hydrolase activity, acting on carbon-nitrogen (but not peptide) bonds; hydrolase activity, acting on carbon-nitrogen (but not peptide) bonds, in linear amides
Process: cellular amino acid and derivative metabolic process; cellular amino acid metabolic process; cellular metabolic process; metabolic process

Protein: L-asparaginase 1 (ansA, PA2253); also called L-asparaginase I, L-ASNase I, L-asparagine amidohydrolase I